H2S and NO biosynthetic pathways in blood vessels
Role of Endothelial Dysfunction in Cardiovascular Diseases: The Link Between Inflammation and Hydrogen Sulfide. Hai-Jian Sun, et al. Front Pharmacol. 2019;10:1568. PMC6985156, F2

H2S and NO biosynthetic pathways in blood vessels. (A) L-cysteine is the substrate for the formation of H2S through three H2S-producing enzymes, L-cysteine is catalyzed by CSE to produce pyruvate, ammonia, and thiocysteine, the latter is then decomposed to cysteine and H2S. The endogenous H2S production by CBS is related with the condensation of homocysteine with L-cysteine, followed by the formation of cystathionine and H2S. Direct reaction of L-cysteine and α-ketoglutarate by CAT yields the release of 3-MP and L-glutamate, 3-Mercaptopyruvate is transported into the mitochondria where it is catalyzed to sulfurous acid, pyruvate and thiosulfate by 3-MST. In the presence of reduced glutathione, the thiosulfate is reduced to glutathione disulfide and H2S. It is well accepted that H2S can increase eNOS activity and thereby subsequent NO production directly or through AMPK/Akt signaling pathway. (B) NO is produced in all tissues by NOS-dependent (L-arginine-NO pathway) and -independent (nitrate-nitrite-NO pathway) pathways. A recently discovered pathway for NO generation is the serial reduction of the inorganic anions nitrate and nitrite. With the assistance of three isoforms of NOS including nNOS, eNOS, and iNOS, L-arginine is oxidized into L-citrulline with NO. NO is found ro increase CSE activity and expression and then stimulate H2S production. (C) In endothelial cells, vasoconstrictor agonists stimulate the release of Ca2+ and cause formation of calcium-calmodulin (CaM) via the PLCβ/IP3/DAG pathway. Then, CaM can simultaneously activate eNOS and CSE that yield NO and H2S, respectively. H2S, hydrogen sulfide; NO, nitric oxide; 3-MP, 3-mercaptopyruvate; CAT, cysteine aminotransferase; CSE, cystathionine γ-lyase; CBS, cystathionine β-synthase; 3-MST, 3-mercaptopyruvate sulfurtransferase; CaM, calcium-calmodulin; PLCβ, phospholipase Cβ; IP3, inositol-3-phosphate (IP3); DAG, diacylglycerol (DAG); eNOS, endothelial NO synthase; iNOS, inducible NO synthase; nNOS, neuronal NO synthase.

Text mining of the figure suggests these Mus musculus genes: hs, Cat, Cbs
